Estrogen and Estrogen Receptors on Cardiomyocytes: An Overview
The Role of Estrogen and Estrogen Receptors on Cardiomyocytes: An Overview. Tao Luo, et al. Can J Cardiol. ;32(8):1017-1025. PMC4853290, F1

Genomic pathway (1): E2 directly activates ERα and ERβ, which bind to the estrogen-response-element (ERE) of gene promoters and induce target gene transcription. Rapid or non-genomic pathway (2): E2 activates ERs (GPER, ERα and ERβ) in the membrane and cytoplasm, leading to rapid changes in signaling pathways involving protein kinase cascades, which in turn affect downstream gene transcription via co-activators (CoA) and transcription factors (TF). In addition, E2 also activates ERs (ERα and ERβ) located in mitochondria and regulates mitochondrial function and energy homeostasis.
